Phosphatidylethanolamine biosynthesis in Burkholderia ambifaria (strain ATCC BAA-244 / DSM 16087 / CCUG 44356 / LMG 19182 / AMMD) (Burkholderia cepacia (strain AMMD))

Class: Phospholipid metabolism

Sub-pathway: phosphatidylethanolamine from CDP-diacylglycerol
Step 2 of 2: Phosphatidylserine decarboxylase proenzyme, gene psd (Bamb_2300), UniProt Q0BDB7, EC 4.1.1.65
  a 1,2-diacyl-sn-glycero-3-phospho-L-serine + H(+) = a 1,2-diacyl-sn-glycero-3-phosphoethanolamine + CO2 [RHEA:20828]
  Cofactors: pyruvate
  Location: Cell membrane; Peripheral membrane protein
  Function: Catalyzes the formation of phosphatidylethanolamine (PtdEtn) from phosphatidylserine (PtdSer).
  Evidence for the pathway: by sequence model
